Relations of Homo sapiens PBXIP1 in PhosphoSitePlus, through Pathway Commons

PBXIP1 has its phosphorylation controlled by IKBKE [PMID 17081983, 18669648, 20363803, 22617229, 24275569, 24488098 and 1 more]; TBK1 [PMID 17081983, 18669648, 20363803, 22617229, 24275569, 24488098 and 1 more].